Glucan , branching enzyme 1 variant (UniProt Q59ET0, HMDBP07415)

Organism: Homo sapiens
Type: enzyme
Location: Cytoplasmic
General function: Involved in catalytic activity
Domains: Alpha-amylase (PF00128), Alpha-amylase_C; (PF02806), Isoamylase_N (PF02922)

Associated metabolites
Amylose; Glycogen

Gene Ontology
Function: cation binding; hydrolase activity, hydrolyzing o-glycosyl compounds; hydrolase activity, acting on glycosyl bonds; ion binding; binding; catalytic activity; hydrolase activity
Process: metabolic process; primary metabolic process; carbohydrate metabolic process